# C1x-C8y:*-C8y:C1x+C8y-C1x+C8y; C8y-C8y:C8y+*-*+C8y:C1y+N4x-C1y+N4x; C8y-C8y:C8y+*-*+O5x:C1x+C8y-C8y+C8y
KEGG reaction class RC02289 (atom-type changes at the reaction centre, the different atoms and the matched atoms)

## Substrate-product pairs
  Pumiloside / Strictosamide

## Reactions
  Strictosamide <=> Pumiloside (R08488)
